grhl2b (ZFIN:ZDB-GENE-060503-719)
Organism: Danio rerio
Type: Gene Ontology causal activity model

Annotated activities:
- grhl2b acts causally upstream of or within apoptotic process involved in morphogenesis [PMID 22223680]
- grhl2b acts causally upstream of or within inner ear development [PMID 21610158]
- grhl2b acts causally upstream of or within midbrain-hindbrain boundary morphogenesis [PMID 22223680]
- grhl2b acts causally upstream of or within midbrain-hindbrain boundary development [PMID 29242584]
- grhl2b has transcription cis-regulatory region binding [PMID 22223680]